Curated chemical-gene interactions, Comparative Toxicogenomics Database
Organism: Homo sapiens

The compound results in increased activity of protein:
- ADRB2 (PMID 34601065)

Interactions in context:
- the compound inhibits the reaction [Tetradecanoylphorbol Acetate results in increased expression of CXCL8 protein] (PMID 15502056)
- the compound inhibits the reaction [Tetradecanoylphorbol Acetate results in increased expression of IL10 protein] (PMID 15502056)
- the compound inhibits the reaction [Tetradecanoylphorbol Acetate results in increased degradation of NFKBIA protein] (PMID 15502056)

Effects on cell and tissue processes:
- [the compound results in increased activity of ADRB2 protein] which results in increased positive regulation of CREB transcription factor activity, in HEK293 Cells (PMID 34601065)

Compound: Clenbuterol (MeSH D002976)
